Reaction: 8-[(1R,2R)-3-oxo-2-{(Z)-pent-2-enyl}cyclopentyl]octanoate:NADP+ 4-oxidoreductase
KEGG reaction R12992

Equation:
8-[(1R,2R)-3-Oxo-2-{(Z)-pent-2-enyl}cyclopentyl]octanoate + NADP+ <=> (9R,13R)-12-Oxo-phytodienoic acid + NADPH + H+

Compounds:
- NADPH (C00005, C21H30N7O17P3)
- NADP+ (C00006, C21H29N7O17P3)
- H+ (C00080, H)
- (9R,13R)-12-Oxo-phytodienoic acid (C13816, C18H28O3)
- 8-[(1R,2R)-3-Oxo-2-{(Z)-pent-2-enyl}cyclopentyl]octanoate (C22503, C18H30O3)

Substrate-product pairs:
- (9R,13R)-12-Oxo-phytodienoic acid / 8-[(1R,2R)-3-Oxo-2-{(Z)-pent-2-enyl}cyclopentyl]octanoate (RC00921)

Enzymes:
- 12-oxophytodienoate reductase (EC 1.3.1.42)

Orthologs:
- 12-oxophytodienoic acid reductase (OPR, K05894): Arabidopsis AT1G09400, AT1G18020, OPR1, OPR2, OPR3

References:
- Breithaupt C et al. Structural basis of substrate specificity of plant 12-oxophytodienoate reductases. J Mol Biol 392:1266-77 (2009) PMID:19660473
